RHEA:64612: tRNA(Gln) + L-glutamate + ATP = L-glutamyl-tRNA(Gln) + AMP + diphosphate

Left side:
- tRNA(Gln): GENERIC:9662; reactive part AMP 3'-end residue (CHEBI:78442)
- L-glutamate [L-glutamate(1−)]: CHEBI:29985; formula C5H8NO4, charge -1; SMILES [NH3+][C@@H](CCC(=O)[O-])C(=O)[O-]
- ATP [ATP(4−)]: CHEBI:30616; formula C10H12N5O13P3, charge -4; SMILES Nc1ncnc2c1ncn2[C@@H]1O[C@H](COP(=O)([O-])OP(=O)([O-])OP(=O)([O-])[O-])[C@@H](O)[C@H]1O
Right side:
- L-glutamyl-tRNA(Gln): GENERIC:9684; reactive part 3'-(L-glutamate)adenylyl group (CHEBI:78520)
- AMP [adenosine 5'-monophosphate(2−)]: CHEBI:456215; formula C10H12N5O7P, charge -2; SMILES Nc1ncnc2c1ncn2[C@@H]1O[C@H](COP(=O)([O-])[O-])[C@@H](O)[C@H]1O
- diphosphate [diphosphate(3−)]: CHEBI:33019; formula HO7P2, charge -3; SMILES O=P([O-])([O-])OP(=O)([O-])O
Reaction SMILES (left to right): *P(=O)([O-])OC[C@H]1O[C@@H](N2C=NC3=C(N)N=CN=C32)[C@H](O)[C@@H]1O.[NH3+][C@@H](CCC(=O)[O-])C(=O)[O-].NC1=NC=NC2=C1N=CN2[C@@H]1O[C@H](COP(=O)([O-])OP(=O)([O-])OP(=O)([O-])[O-])[C@@H](O)[C@H]1O>>*P(=O)([O-])OC[C@H]1O[C@@H](N2C=NC3=C2N=CN=C3N)[C@H](O)[C@@H]1OC(=O)[C@@H]([NH3+])CCC(=O)[O-].NC1=NC=NC2=C1N=CN2[C@@H]1O[C@H](COP(=O)([O-])[O-])[C@@H](O)[C@H]1O.O=P([O-])([O-])OP(=O)([O-])O
Status: approved, chemically balanced.
Gene Ontology function: GO:0050561 glutamate-tRNA(Gln) ligase activity
Cross-references: MetaCyc RXN-9386; KEGG R03651
Specific form of: tRNA(Glx) + L-glutamate + ATP = L-glutamyl-tRNA(Glx) + AMP + diphosphate (RHEA:18397)

Enzymes curated in Swiss-Prot (6 proteins, 6 organisms):
- Homo sapiens (Human): EARS2, Nondiscriminating glutamyl-tRNA synthetase EARS2, mitochondrial (Q5JPH6; physiological direction left-to-right; experimental; PMID:19805282)
- Danio rerio (Zebrafish) (Brachydanio rerio): ears2, Nondiscriminating glutamyl-tRNA synthetase EARS2, mitochondrial (Q0P499; physiological direction left-to-right; by similarity)
- Gallus gallus (Chicken): EARS2, Nondiscriminating glutamyl-tRNA synthetase EARS2, mitochondrial (Q5ZJ66; physiological direction left-to-right; by similarity)
- Macaca fascicularis (Crab-eating macaque) (Cynomolgus monkey): EARS2, Nondiscriminating glutamyl-tRNA synthetase EARS2, mitochondrial (Q4R4F1; physiological direction left-to-right; by similarity)
- Mus musculus (Mouse): Ears2, Nondiscriminating glutamyl-tRNA synthetase EARS2, mitochondrial (Q9CXJ1; physiological direction left-to-right; by similarity)
- Xenopus tropicalis (Western clawed frog) (Silurana tropicalis): ears2, Nondiscriminating glutamyl-tRNA synthetase EARS2, mitochondrial (Q66JG3; physiological direction left-to-right; by similarity)

Literature: PMID:3079749, PMID:9749534
